Caption: A simplified scheme for the heat-stress signal transduction pathway focusing on major regulatory components and stress-responsive genes identified so far in the grapevine. Protein stress sensor molecules perceive heat-stress signals and transmit them through secondary messengers initiating transcription networks to provide stress tolerance. Abbreviations: IP3, inositol 1,4,5-trisphosphate; cGMP, 3′,5′-cyclic guanosine monophosphate; CDPKs, calcium-dependent protein kinases; MAPKs, mitogen-activated protein kinases; HSPs, heat shock proteins; HSFs, heat stress transcription factors; APX, ascorbate peroxidase; DHAR, dehydroascorbate reductase; ROS, reactive oxygen species.
Paper: Grapevine Responses to Heat Stress and Global Warming. Xenophon Venios, et al. Plants (Basel). 2020 Dec;9(12):1754. PMC7763569, F5
Pathway figure: Simplified scheme for the heat-stress signal transduction pathway focusing on major regulatory components and stress-responsive genes identified so far in the grapevine
